ATP:[protein]-L-threonine O-phosphotransferase
KEGG reaction R13189

Equation
ATP + [Protein]-L-threonine <=> ADP + [Protein]-O-phospho-L-threonine

Compounds
* ATP (C00002, C10H16N5O13P3)
* ADP (C00008, C10H15N5O10P2)
* [Protein]-L-threonine (C19803, C5H8N2O3R2)
* [Protein]-O-phospho-L-threonine (C22693, C5H9N2O6PR2)

Enzymes
* CRIK-subfamily protein kinase (EC 2.7.11.35)
* NEK9 subfamily protein kinase (EC 2.7.11.38)
* ROCK-subfamily protein kinase (EC 2.7.11.39)
